Organism: Xylella fastidiosa (strain M12)

Sub-pathway: GMP from XMP (L-Gln route)
Step 1 of 1: GMP synthase [glutamine-hydrolyzing], gene guaA (Xfasm12_1588), UniProt B0U3R8, EC 6.3.5.2
  XMP + L-glutamine + ATP + H2O = GMP + L-glutamate + AMP + diphosphate + 2 H(+) [RHEA:11680]
  Function: Catalyzes the synthesis of GMP from XMP.
  Evidence for the pathway: by sequence model

Pathway: GMP biosynthesis (purine metabolism) in Xylella fastidiosa (strain M12).
